Functional roles, each with the reactions it catalyses.

S-adenosylmethionine synthetase (EC 2.5.1.6)
  H2O + ATP + L-Methionine => Phosphate + PPi + S-Adenosyl-L-methionine (rxn00126)
Adenosylhomocysteinase (EC 3.3.1.1)
  H2O + S-Adenosyl-homocysteine <=> Homocysteine + Adenosine (rxn00141)
5,10-methylenetetrahydrofolate reductase (EC 1.5.1.20)
  NADP + 5-Methyltetrahydrofolate <=> NADPH + H+ + 5-10-Methylenetetrahydrofolate (rxn00910)
  NAD + 5-Methyltetrahydrofolate <=> NADH + H+ + 5-10-Methylenetetrahydrofolate (rxn04954)
5'-methylthioadenosine phosphorylase (EC 2.4.2.28)
  Phosphate + 5-Methylthioadenosine <=> Adenine + methylthioribose-1-phosphate (rxn01022)
Methylthioribose-1-phosphate isomerase (EC 5.3.1.23)
  methylthioribose-1-phosphate <=> methylthioribulose-1-phosphate (rxn03057)
3-demethylubiquinol 3-O-methyltransferase (EC 2.1.1.64)
  S-Adenosyl-L-methionine + 2-Octaprenyl-6-hydroxyphenol <=> S-Adenosyl-homocysteine + H+ + 2-Octaprenyl-6-methoxyphenol (rxn03395)
  S-Adenosyl-L-methionine + 2-Octaprenyl-3-methyl-5-hydroxy-6-methoxy-1,4-benzoquinone <=> S-Adenosyl-homocysteine + H+ + Ubiquinone-8 (rxn11946)

The SEED subsystem above is S-Adenosylhomocysteine and S-Methylthioadenosine metabolism.
Class: Experimental Subsystems